Methylcholanthrene
Mustela putorius furo, Comparative Toxicogenomics Database, MeSH D008748

Methylcholanthrene results in increased expression of protein:
- CYP1A1, CYP1A2 (PMID 7701848)
